A KEGG ortholog group

The ortholog described above: Rrf2 family transcriptional regulator, iron-sulfur cluster assembly transcription factor
KEGG ortholog K13643
Symbol: iscR

Genes in model organisms:
Escherichia coli K-12 MG1655: iscR
Pseudomonas aeruginosa PAO1: iscR
